A KEGG reference pathway (all organisms)

Reaction sequence 1
1) Choline => Choline phosphate. Reaction R01021: ATP + Choline <=> ADP + Choline phosphate [EC 2.7.1.32]. Catalysed by choline kinase (CKI1, K00866); choline/ethanolamine kinase (CHK, K14156). Genes: human CHKA, CHKB; budding yeast CKI1; Arabidopsis CK1, AT1G74320, AT4G09760.
2) Choline phosphate => CDP-choline. Reaction R01890: CTP + Choline phosphate <=> Diphosphate + CDP-choline [EC 2.7.7.15]. Catalysed by choline-phosphate cytidylyltransferase (PCYT1, K00968). Genes: human PCYT1A, PCYT1B; budding yeast PCT1; Arabidopsis CCT1, CCT2.
3) CDP-choline => Phosphatidylcholine. Reaction R01321: CDP-choline + 1,2-Diacyl-sn-glycerol <=> CMP + Phosphatidylcholine [EC 2.7.8.2]. Catalysed by diacylglycerol cholinephosphotransferase (CHPT1, CPT1, K00994); choline/ethanolamine phosphotransferase (CEPT1, K13644). Genes: human CHPT1, CEPT1; budding yeast CPT1.

Reaction sequence 2
1) Phosphatidylethanolamine => Phosphatidyl-N-methylethanolamine. Reaction R02056: S-Adenosyl-L-methionine + Phosphatidylethanolamine <=> S-Adenosyl-L-homocysteine + Phosphatidyl-N-methylethanolamine [EC 2.1.1.17]. Catalysed by phosphatidylethanolamine/phosphatidyl-N-methylethanolamine N-methyltransferase (PEMT, K00551); phosphatidylethanolamine/phosphatidyl-N-methylethanolamine N-methyltransferase (pmtA, K00570); phosphatidylethanolamine N-methyltransferase (CHO2, K16369). Genes: human PEMT; budding yeast OPI3, CHO2.
2) Phosphatidyl-N-methylethanolamine => Phosphatidyl-N-dimethylethanolamine. Reaction R03424: S-Adenosyl-L-methionine + Phosphatidyl-N-methylethanolamine <=> S-Adenosyl-L-homocysteine + Phosphatidyl-N-dimethylethanolamine [EC 2.1.1.16, 2.1.1.71]. Catalysed by phosphatidyl-N-methylethanolamine N-methyltransferase (PLMT, K00550); phosphatidylethanolamine/phosphatidyl-N-methylethanolamine N-methyltransferase (PEMT, K00551); phosphatidylethanolamine/phosphatidyl-N-methylethanolamine N-methyltransferase (pmtA, K00570). Genes: human PEMT; budding yeast OPI3; Arabidopsis PLMT.
3) Phosphatidyl-N-dimethylethanolamine => Phosphatidylcholine. Reaction R01320: S-Adenosyl-L-methionine + Phosphatidyl-N-dimethylethanolamine <=> S-Adenosyl-L-homocysteine + Phosphatidylcholine [EC 2.1.1.16, 2.1.1.71]. Catalysed by phosphatidyl-N-methylethanolamine N-methyltransferase (PLMT, K00550); phosphatidylethanolamine/phosphatidyl-N-methylethanolamine N-methyltransferase (PEMT, K00551); phosphatidylethanolamine/phosphatidyl-N-methylethanolamine N-methyltransferase (pmtA, K00570). Genes: human PEMT; budding yeast OPI3; Arabidopsis PLMT.

Reaction sequence 3
1) Ethanolamine => Ethanolamine phosphate. Reaction R01468: ATP + Ethanolamine <=> ADP + Ethanolamine phosphate [EC 2.7.1.82]. Catalysed by ethanolamine kinase (ETNK, EKI, K00894); choline/ethanolamine kinase (CHK, K14156). Genes: human ETNK2, ETNK1, CHKA, CHKB; budding yeast EKI1; Arabidopsis emb1187, CK1, AT1G74320, AT4G09760.
2) Ethanolamine phosphate => CDP-ethanolamine. Reaction R02038: CTP + Ethanolamine phosphate <=> Diphosphate + CDP-ethanolamine [EC 2.7.7.14]. Catalysed by ethanolamine-phosphate cytidylyltransferase (PCYT2, K00967). Genes: human PCYT2; budding yeast ECT1; Arabidopsis PECT1.
3) CDP-ethanolamine => Phosphatidylethanolamine. Reaction R02057: CDP-ethanolamine + 1,2-Diacyl-sn-glycerol <=> CMP + Phosphatidylethanolamine [EC 2.7.8.1]. Catalysed by ethanolaminephosphotransferase (EPT1, K00993); choline/ethanolamine phosphotransferase (CEPT1, K13644). Genes: human SELENOI, CEPT1; budding yeast EPT1; Arabidopsis AAPT1, AAPT2.

Reaction sequence 4
1) Phosphatidate => CDP-diacylglycerol. Reaction R01799: CTP + Phosphatidate <=> Diphosphate + CDP-diacylglycerol [EC 2.7.7.41]. Catalysed by phosphatidate cytidylyltransferase (CDS1, CDS2, K00981). Genes: human CDS1, CDS2; budding yeast CDS1; Arabidopsis CDS1, CDS4, CDS5, CDS2, AT4G26770; E. coli cdsA, ynbB.
2) CDP-diacylglycerol => Phosphatidylserine. Reaction R01800: CDP-diacylglycerol + L-Serine <=> CMP + Phosphatidylserine [EC 2.7.8.8]. Catalysed by CDP-diacylglycerol---serine O-phosphatidyltransferase (pssA, K00998); CDP-diacylglycerol---serine O-phosphatidyltransferase (CHO1, pssA, K17103). Genes: budding yeast CHO1; E. coli pssA.
3) Phosphatidylserine => Phosphatidylethanolamine. Reaction R02055: Phosphatidylserine <=> Phosphatidylethanolamine + CO2 [EC 4.1.1.65]. Catalysed by phosphatidylserine decarboxylase (psd, PISD, K01613). Genes: human PISD; budding yeast PSD2, PSD1; Arabidopsis PSD1, PSD3, PSD2; E. coli psd.

Further reactions
  Choline => Acetylcholine. Reaction R01023: Acetyl-CoA + Choline <=> CoA + Acetylcholine [EC 2.3.1.6]. Catalysed by choline O-acetyltransferase (CHAT, K00623). Genes: human CHAT.
  Acetylcholine => Choline. Reaction R01026: Acetylcholine + H2O <=> Choline + Acetate [EC 3.1.1.7, 3.1.1.8]. Catalysed by acetylcholinesterase (ACHE, K01049). Genes: human ACHE.
  Choline phosphate => Choline. Reaction R06871: Choline phosphate + H2O <=> Choline + Orthophosphate [EC 3.1.3.75]. Catalysed by phosphoethanolamine/phosphocholine phosphatase (PHOSPHO1, K06124). Genes: human PHOSPHO1.
  Phosphatidylcholine => Phosphatidate. Reaction R01310: Phosphatidylcholine + H2O <=> Phosphatidate + Choline [EC 3.1.4.4]. Catalysed by phospholipase D1/2 (PLD1_2, K01115); phospholipase D3/4 (PLD3_4, K16860); phospholipase D (pld, K17717). Genes: human PLD1, PLD2, PLD4, PLD3; budding yeast SPO14; Arabidopsis PLDALPHA2, PLDEPSILON, PLDBETA1, PLDP2, PLDALPHA1, PLDP1, PLDBETA2, PLDGAMMA2, PLDGAMMA3, PLDGAMMA1, PLDDELTA, PLDALPHA3.
  Phosphatidate => 1,2-Diacyl-sn-glycerol. Reaction R02239: Phosphatidate + H2O <=> 1,2-Diacyl-sn-glycerol + Orthophosphate [EC 3.1.3.4, 3.1.3.81]. Catalysed by phospholipid phosphatase (PLPP1_2_3, K01080); phosphatidate phosphatase LPIN (LPIN, K15728); diacylglycerol diphosphate phosphatase / phosphatidate phosphatase (DPP1, DPPL, K18693). Genes: human PLPP1, PLPP2, PLPP3, LPIN1, LPIN3, LPIN2, PLPP4, PLPP5; budding yeast PAH1, DPP1, LPP1; Arabidopsis PAH1, PAH2, LPP2, PAP1, LPP3, LPP4.
  1,2-Diacyl-sn-glycerol => Phosphatidate. Reaction R02240: ATP + 1,2-Diacyl-sn-glycerol <=> ADP + Phosphatidate [EC 2.7.1.107]. Catalysed by diacylglycerol kinase (ATP) (dgkA, DGK, K00901); diacylglycerol kinase (ATP) (dagK, K07029). Genes: human DGKK, DGKA, DGKB, DGKG, DGKH, DGKQ, DGKZ, DGKE, DGKD, DGKI; Arabidopsis DGK3, DGK5, DGK6, DGK7, DGK1, DGK4, DGK2; E. coli dgkA.
  1,2-Diacyl-sn-glycerol => Diacylglycerylhomoserine. Reaction R09072: 1,2-Diacyl-sn-glycerol + S-Adenosyl-L-methionine <=> Diacylglycerylhomoserine + 5'-Methylthioadenosine. Catalysed by betaine lipid synthase (BTA1, K13621); S-adenosylmethionine-diacylglycerol 3-amino-3-carboxypropyl transferase (btaA, K13622).
  Diacylglycerylhomoserine => Diacylglyceryl-N,N,N-trimethylhomoserine. Reaction R09073: Diacylglycerylhomoserine + 3 S-Adenosyl-L-methionine <=> Diacylglyceryl-N,N,N-trimethylhomoserine + 3 S-Adenosyl-L-homocysteine. Catalysed by betaine lipid synthase (BTA1, K13621); S-adenosylmethionine-diacylgycerolhomoserine-N-methlytransferase (btaB, K13623).
  1,2-Diacyl-sn-glycerol => Phosphatidate. Reaction R09944: CTP + 1,2-Diacyl-sn-glycerol <=> CDP + Phosphatidate [EC 2.7.1.174]. Catalysed by diacylglycerol kinase (CTP) (DGK1, K16368). Genes: budding yeast DGK1.
  Phosphatidylcholine => Choline phosphate + 1,2-Diacyl-sn-glycerol. Reaction R01312: Phosphatidylcholine + H2O <=> 1,2-Diacyl-sn-glycerol + Choline phosphate [EC 3.1.4.3]. Catalysed by phospholipase C (plc, K01114); phospholipase C / alpha-toxin (plc, cpa, K16619). Genes: Arabidopsis NPC1, NPC2, NPC4, NPC5, NPC6.
  Phosphatidylcholine => 1-Acyl-sn-glycero-3-phosphocholine. Reaction R01315: Phosphatidylcholine + H2O <=> 1-Acyl-sn-glycero-3-phosphocholine + Fatty acid [EC 3.1.1.4]. Catalysed by secretory phospholipase A2 (PLA2G, SPLA2, K01047); phospholipase A1/A2 (pldA, K01058); phospholipase B1, membrane-associated (PLB1, PLB, K14621); TAG lipase / steryl ester hydrolase / phospholipase A2 / LPA acyltransferase (TGL4, K14674); cytosolic phospholipase A2 (PLA2G4, CPLA2, K16342); calcium-independent phospholipase A2 (PLA2G6, IPLA2, K16343); HRAS-like suppressor 3 (PLA2G16, K16817). Genes: human PLA2G10BP, PLA2G2D, PLA2G2E, PLA2G2C, PLA2G3, PLA2G1B, PLA2G2A, PLA2G5, PLA2G2F, PLA2G12A, PLA2G10, PLA2G12B, PLB1, PLA2G4B, PLA2G4E, PLA2G4F, PLA2G4D, PLA2G4A, PLA2G4C, JMJD7-PLA2G4B, PLA2G6, PLAAT3, PLAAT2; budding yeast TGL4, TGL5; Arabidopsis PLA2-ALPHA, SDP1-LIKE, SDP1; E. coli pldA.
  1-Acyl-sn-glycero-3-phosphocholine => Phosphatidylcholine. Reaction R01318: Acyl-CoA + 1-Acyl-sn-glycero-3-phosphocholine <=> CoA + Phosphatidylcholine [EC 2.3.1.23]. Catalysed by lysophosphatidylcholine acyltransferase / lyso-PAF acetyltransferase (LPCAT1_2, K13510); lysophospholipid acyltransferase (LPCAT4, AGPAT7, K13512); lysophospholipid acyltransferase 5 (LPCAT3, MBOAT5, K13515); lysophospholipid acyltransferase (LPT1, ALE1, K13519). Genes: human LPCAT2, LPCAT1, LPCAT4, LPCAT3; budding yeast ALE1; Arabidopsis AT1G80950, AT2G45670, LPLAT1, LPLAT2.
  Phosphatidylcholine => 2-Acyl-sn-glycero-3-phosphocholine. Reaction R01316: Phosphatidylcholine + H2O <=> 2-Acyl-sn-glycero-3-phosphocholine + Fatty acid [EC 3.1.1.32]. Catalysed by phospholipase A1/A2 (pldA, K01058); cGAMP-activated phospholipase (capV, K06900); HRAS-like suppressor 3 (PLA2G16, K16817); phospholipase A1 (DAD1, K16818); phospholipase A1 (LCAT3, K22389). Genes: human PLAAT3, PLAAT2; Arabidopsis DAD1, LCAT3, AT4G19860; E. coli pldA.
  2-Acyl-sn-glycero-3-phosphocholine => Phosphatidylcholine. Reaction R01319: Acyl-CoA + 2-Acyl-sn-glycero-3-phosphocholine <=> CoA + Phosphatidylcholine [EC 2.3.1.62]. Enzyme: 2-acylglycerophosphocholine O-acyltransferase.
  Phosphatidylcholine => 1-Acyl-sn-glycero-3-phosphocholine. Reaction R02114: Phosphatidylcholine + Sterol <=> 1-Acyl-sn-glycero-3-phosphocholine + Steryl ester [EC 2.3.1.43]. Catalysed by lecithin-cholesterol acyltransferase (LCAT, K00650). Genes: human LCAT.
  1-Acyl-sn-glycero-3-phosphocholine => sn-Glycero-3-phosphocholine. Reaction R02746: 1-Acyl-sn-glycero-3-phosphocholine + H2O <=> sn-Glycero-3-phosphocholine + Fatty acid [EC 3.1.1.5]. Catalysed by lysophospholipase I (LYPLA1, K06128); lysophospholipase III (LYPLA3, K06129); phospholipase B1, membrane-associated (PLB1, PLB, K14621); lysophospholipid hydrolase (NTE, NRE, K14676). Genes: human LYPLA1, PLA2G15, PLB1, PNPLA6, PNPLA7; budding yeast NTE1.
  sn-Glycero-3-phosphocholine => sn-Glycerol 3-phosphate + Choline. Reaction R01030: sn-Glycero-3-phosphocholine + H2O <=> Choline + sn-Glycerol 3-phosphate [EC 3.1.4.2, 3.1.4.46]. Catalysed by glycerophosphoryl diester phosphodiesterase (glpQ, ugpQ, K01126); glycerophosphocholine phosphodiesterase GPCPD1 (GPCPD1, K18695); glycerophosphodiester phosphodiesterase (GDE1, K18696); glycerophosphocholine phosphodiesterase (GDPD5, K28873). Genes: human GPCPD1, GDPD5; budding yeast GDE1; Arabidopsis GDPD5, GDPD6, SRG3, GDPD2, GDPD3; E. coli glpQ, ugpQ.
  sn-Glycerol 3-phosphate <=> Glycerone phosphate. Reaction R00842: sn-Glycerol 3-phosphate + NAD+ <=> Glycerone phosphate + NADH + H+ [EC 1.1.1.8, 1.1.1.94]. Catalysed by glycerol-3-phosphate dehydrogenase (NAD+) (GPD1, K00006); glycerol-3-phosphate dehydrogenase (NAD(P)+) (gpsA, K00057). Genes: human GPD1L, GPD1; budding yeast GPD1, GPD2; Arabidopsis GLY1, GPDHC1, AT3G07690, GPDHp; E. coli gpsA.
  Glycerone phosphate => Acylglycerone phosphate. Reaction R01013: Acyl-CoA + Glycerone phosphate <=> CoA + Acylglycerone phosphate [EC 2.3.1.42]. Catalysed by glyceronephosphate O-acyltransferase (GNPAT, K00649). Genes: human GNPAT.
  Acylglycerone phosphate => 1-Acyl-sn-glycerol 3-phosphate. Reaction R02756: 1-Acyl-sn-glycerol 3-phosphate + NADP+ <=> Acylglycerone phosphate + NADPH + H+ [EC 1.1.1.101]. Catalysed by 1-acylglycerone phosphate reductase (AYR1, K06123). Genes: budding yeast AYR1.
  1-Acyl-sn-glycerol 3-phosphate => Phosphatidate. Reaction R02241: Phosphatidate + CoA <=> 1-Acyl-sn-glycerol 3-phosphate + Acyl-CoA [EC 2.3.1.51]. Catalysed by 1-acyl-sn-glycerol-3-phosphate acyltransferase (plsC, K00655); lysophosphatidate acyltransferase (AGPAT1_2, K13509); lysocardiolipin and lysophospholipid acyltransferase (LCLAT1, AGPAT8, K13513); lysophospholipid acyltransferase 1/2 (MBOAT1_2, K13517); lysophospholipid acyltransferase (LPT1, ALE1, K13519); lysophosphatidic acid acyltransferase / lysophosphatidylinositol acyltransferase (AGPAT3_4, K13523); TAG lipase / steryl ester hydrolase / phospholipase A2 / LPA acyltransferase (TGL4, K14674); lysophosphatidiate acyltransferase (AGPAT5, K19007); 1-acylglycerol-3-phosphate O-acyltransferase (LOA1, K22831). Genes: human AGPAT1, AGPAT2, LCLAT1, MBOAT2, MBOAT1, AGPAT3, AGPAT4, AGPAT5; budding yeast SLC1, ALE1, TGL4, TGL5, LOA1; Arabidopsis ATS2, LPAT4, LPAT5, LPLAT1, LPLAT2, LPAT3, LPAT2, SDP1-LIKE, SDP1; E. coli plsC.
  Glycerone phosphate => sn-Glycerol 1-phosphate. Reaction R05679: sn-Glycerol 1-phosphate + NAD+ <=> Glycerone phosphate + NADH + H+ [EC 1.1.1.261]. Catalysed by glycerol-1-phosphate dehydrogenase [NAD(P)+] (araM, egsA, K00096).
  sn-Glycerol 1-phosphate => 3-(O-Geranylgeranyl)-sn-glycerol 1-phosphate. Reaction R04158: Geranylgeranyl diphosphate + sn-Glycerol 1-phosphate <=> Diphosphate + 3-(O-Geranylgeranyl)-sn-glycerol 1-phosphate [EC 2.5.1.41]. Catalysed by phosphoglycerol geranylgeranyltransferase (K17104).
  3-(O-Geranylgeranyl)-sn-glycerol 1-phosphate => 2,3-Bis-(O-geranylgeranyl)-sn-glycerol 1-phosphate. Reaction R04520: Geranylgeranyl diphosphate + 3-(O-Geranylgeranyl)-sn-glycerol 1-phosphate <=> Diphosphate + 2,3-Bis-(O-geranylgeranyl)-sn-glycerol 1-phosphate [EC 2.5.1.42]. Catalysed by geranylgeranylglycerol-phosphate geranylgeranyltransferase (K17105).
  2,3-Bis-(O-geranylgeranyl)-sn-glycerol 1-phosphate => CDP-2,3-bis-(O-geranylgeranyl)-sn-glycerol. Reaction R08966: CTP + 2,3-Bis-(O-geranylgeranyl)-sn-glycerol 1-phosphate <=> Diphosphate + CDP-2,3-bis-(O-geranylgeranyl)-sn-glycerol [EC 2.7.7.67]. Catalysed by CDP-2,3-bis-(O-geranylgeranyl)-sn-glycerol synthase (carS, K19664).
  CDP-2,3-bis-(O-geranylgeranyl)-sn-glycerol => 2,3-Bis-(O-geranylgeranyl)-sn-glycero-1-phospho-L-serine. Reaction R10255: CDP-2,3-bis-(O-geranylgeranyl)-sn-glycerol + L-Serine <=> CMP + 2,3-Bis-(O-geranylgeranyl)-sn-glycero-1-phospho-L-serine [EC 2.7.8.38]. Catalysed by archaetidylserine synthase (pssA, K19665).
  2,3-Bis-(O-geranylgeranyl)-sn-glycerol 1-phosphate => 2,3-Bis-(O-phytanyl)-sn-glycerol 1-phosphate. Reaction R10325: 2,3-Bis-(O-phytanyl)-sn-glycerol 1-phosphate + 8 NAD+ <=> 2,3-Bis-(O-geranylgeranyl)-sn-glycerol 1-phosphate + 8 NADH + 8 H+ [EC 1.3.1.101]. Catalysed by digeranylgeranylglycerophospholipid reductase (GGR, K17830).
  2,3-Bis-(O-geranylgeranyl)-sn-glycerol 1-phosphate => 2,3-Bis-(O-phytanyl)-sn-glycerol 1-phosphate. Reaction R10326: 2,3-Bis-(O-phytanyl)-sn-glycerol 1-phosphate + 8 NADP+ <=> 2,3-Bis-(O-geranylgeranyl)-sn-glycerol 1-phosphate + 8 NADPH + 8 H+ [EC 1.3.1.101]. Catalysed by digeranylgeranylglycerophospholipid reductase (GGR, K17830).
  2,3-Bis-(O-geranylgeranyl)-sn-glycerol 1-phosphate => 2,3-Bis-(O-phytanyl)-sn-glycerol 1-phosphate. Reaction R10331: 2,3-Bis-(O-phytanyl)-sn-glycerol 1-phosphate + Acceptor <=> 2,3-Bis-(O-geranylgeranyl)-sn-glycerol 1-phosphate + Reduced acceptor [EC 1.3.7.11]. Catalysed by digeranylgeranylglycerophospholipid reductase (GGR, K17830).
  sn-Glycerol 1-phosphate => Heptaprenylglyceryl phosphate. Reaction R12699: sn-Glycerol 1-phosphate + all-trans-Heptaprenyl diphosphate <=> Heptaprenylglyceryl phosphate + Diphosphate [EC 2.5.1.-]. Catalysed by heptaprenylglyceryl phosphate synthase (pcrB, K07094).
  Heptaprenylglyceryl phosphate => Heptaprenylglycerol. Reaction R12700: Heptaprenylglyceryl phosphate + H2O <=> Heptaprenylglycerol + Orthophosphate.
  Heptaprenylglycerol => Diacetylheptaprenylglycerol. Reaction R12701: Heptaprenylglycerol + 2 Acetyl-CoA <=> Diacetylheptaprenylglycerol + 2 CoA [EC 2.3.1.-]. Catalysed by heptaprenylglycerol acetyltransferase (yvoF, K24872).
  Glycerone phosphate => sn-Glycerol 1-phosphate. Reaction R05680: sn-Glycerol 1-phosphate + NADP+ <=> Glycerone phosphate + NADPH + H+ [EC 1.1.1.261]. Catalysed by glycerol-1-phosphate dehydrogenase [NAD(P)+] (araM, egsA, K00096).
  sn-Glycerol 3-phosphate <=> Glycerone phosphate. Reaction R00844: sn-Glycerol 3-phosphate + NADP+ <=> Glycerone phosphate + NADPH + H+ [EC 1.1.1.94]. Catalysed by glycerol-3-phosphate dehydrogenase (NAD(P)+) (gpsA, K00057). Genes: E. coli gpsA.
  sn-Glycerol 3-phosphate <=> Glycerone phosphate. Reaction R00846: sn-Glycerol 3-phosphate + Oxygen <=> Glycerone phosphate + Hydrogen peroxide [EC 1.1.3.21]. Catalysed by alpha-glycerophosphate oxidase (glpO, K00105); glycerol-3-phosphate oxidase (glpD, K28477).
  sn-Glycerol 3-phosphate <=> Glycerone phosphate. Reaction R00848: sn-Glycerol 3-phosphate + FAD <=> Glycerone phosphate + FADH2 [EC 1.1.5.3]. Catalysed by glycerol-3-phosphate dehydrogenase (glpA, glpD, K00111); glycerol-3-phosphate dehydrogenase subunit B (glpB, K00112); glycerol-3-phosphate dehydrogenase subunit C (glpC, K00113). Genes: human GPD2; budding yeast GUT2; Arabidopsis SDP6; E. coli glpA, glpD, glpB, glpC.
  sn-Glycerol 3-phosphate => 1-Acyl-sn-glycerol 3-phosphate. Reaction R00851: sn-Glycerol 3-phosphate + Acyl-CoA <=> 1-Acyl-sn-glycerol 3-phosphate + CoA [EC 2.3.1.15]. Catalysed by glycerol-3-phosphate O-acyltransferase 1/2 (GPAT1_2, K00629); glycerol-3-phosphate O-acyltransferase (ATS1, K00630); glycerol-3-phosphate O-acyltransferase (plsB, K00631); glycerol-3-phosphate O-acyltransferase 3/4 (GPAT3_4, AGPAT9, K13506); glycerol-3-phosphate O-acyltransferase / dihydroxyacetone phosphate acyltransferase (GAT, K13507); glycerol-3-phosphate acyltransferase (GPAT, K13508). Genes: human 128966744, GPAT2, GPAM, GPAT4, GPAT3; budding yeast SCT1, GPT2; Arabidopsis ATS1, GPAT9, GPAT4, GPAT2, GPAT1, GPAT6, GPAT5, GPAT8, GPAT3, GPAT7; E. coli plsB.
  sn-Glycerol 3-phosphate => CDP-glycerol. Reaction R00856: CTP + sn-Glycerol 3-phosphate <=> Diphosphate + CDP-glycerol [EC 2.7.7.39]. Catalysed by glycerol-3-phosphate cytidylyltransferase (tagD, K00980).
  CDP-glycerol => sn-Glycerol 3-phosphate. Reaction R00855: CDP-glycerol + H2O <=> CMP + sn-Glycerol 3-phosphate [EC 3.6.1.16]. Catalysed by manganese-dependent ADP-ribose/CDP-alcohol diphosphatase (ADPRM, K01517). Genes: human ADPRM; Arabidopsis AT4G24730.
  Acyl-CoA + sn-Glycerol 3-phosphate => 2-Acyl-sn-glycerol 3-phosphate. Reaction R06872: sn-Glycerol 3-phosphate + Acyl-CoA <=> 2-Acyl-sn-glycerol 3-phosphate + CoA [EC 2.3.1.198]. Catalysed by glycerol-3-phosphate acyltransferase (GPAT, K13508). Genes: Arabidopsis GPAT4, GPAT2, GPAT1, GPAT6, GPAT5, GPAT8, GPAT3, GPAT7.
  Acyl-CoA + 2-Acyl-sn-glycerol 3-phosphate => Phosphatidate. Reaction R02242: Acyl-CoA + 2-Acyl-sn-glycerol 3-phosphate <=> CoA + Phosphatidate [EC 2.3.1.52]. Enzyme: 2-acylglycerol-3-phosphate O-acyltransferase.
  sn-Glycerol 3-phosphate => 1-Acyl-sn-glycerol 3-phosphate. Reaction R12241: Acyl phosphate + sn-Glycerol 3-phosphate <=> 1-Acyl-sn-glycerol 3-phosphate + Orthophosphate [EC 2.3.1.275]. Catalysed by acyl phosphate:glycerol-3-phosphate acyltransferase (plsY, K08591). Genes: E. coli plsY.
  Phosphatidylcholine => Phosphatidylserine. Reaction R07377: Phosphatidylcholine + L-Serine <=> Phosphatidylserine + Choline. Catalysed by phosphatidylserine synthase 1 (PTDSS1, K08729). Genes: human PTDSS1.
  Phosphatidylserine => 2-Acyl-sn-glycero-3-phosphoserine. Reaction R04034: Phosphatidylserine + H2O <=> 2-Acyl-sn-glycero-3-phosphoserine + Fatty acid [EC 3.1.1.111, 3.1.1.32]. Catalysed by phospholipase A1/A2 (pldA, K01058); cGAMP-activated phospholipase (capV, K06900); phosphatidylserine sn-1 acylhydrolase (PLA1A, K13618); HRAS-like suppressor 3 (PLA2G16, K16817); phospholipase A1 (DAD1, K16818); phospholipase A1 (LCAT3, K22389). Genes: human PLA1A, PLAAT3, PLAAT2; Arabidopsis DAD1, LCAT3, AT4G19860; E. coli pldA.
  2-Acyl-sn-glycero-3-phosphocholine => sn-Glycero-3-phosphocholine. Reaction R02747: 2-Acyl-sn-glycero-3-phosphocholine + H2O <=> sn-Glycero-3-phosphocholine + Fatty acid [EC 3.1.1.5]. Catalysed by lysophospholipase II (LYPLA2, K06130); phospholipase B1, membrane-associated (PLB1, PLB, K14621); lysophospholipid hydrolase (NTE, NRE, K14676). Genes: human LYPLA2, PLB1, PNPLA6, PNPLA7; budding yeast NTE1; Arabidopsis AT3G15650, AT5G20060.
  Phosphatidylethanolamine => Phosphatidate. Reaction R02051: Phosphatidylethanolamine + H2O <=> Ethanolamine + Phosphatidate [EC 3.1.4.4]. Catalysed by phospholipase D1/2 (PLD1_2, K01115); phospholipase D3/4 (PLD3_4, K16860); phospholipase D (pld, K17717). Genes: human PLD1, PLD2, PLD4, PLD3; budding yeast SPO14; Arabidopsis PLDALPHA2, PLDEPSILON, PLDBETA1, PLDP2, PLDALPHA1, PLDP1, PLDBETA2, PLDGAMMA2, PLDGAMMA3, PLDGAMMA1, PLDDELTA, PLDALPHA3.
  Phosphatidylethanolamine => Ethanolamine phosphate + 1,2-Diacyl-sn-glycerol. Reaction R02052: Phosphatidylethanolamine + H2O <=> 1,2-Diacyl-sn-glycerol + Ethanolamine phosphate [EC 3.1.4.3, 3.1.4.62]. Catalysed by phospholipase C (plc, K01114); sphingomyelin synthase / ceramide phosphoethanolamine synthase / phosphatidylethanolamine phospholipase C (SGMS, K04714); phospholipase C / alpha-toxin (plc, cpa, K16619); ceramide phosphoethanolamine synthase / phosphatidylethanolamine phospholipase C (SAMD8, K22697). Genes: human SGMS2, SGMS1, SAMD8; Arabidopsis NPC1, NPC2, NPC4, NPC5, NPC6.
  Ethanolamine phosphate => Acetaldehyde. Reaction R00748: Ethanolamine phosphate + H2O <=> Acetaldehyde + Ammonia + Orthophosphate [EC 4.2.3.2]. Catalysed by ethanolamine-phosphate phospho-lyase (AGXT2L1, ETNPPL, K14286). Genes: human ETNPPL.
  Ethanolamine phosphate => N-Methylethanolamine phosphate. Reaction R02037: S-Adenosyl-L-methionine + Ethanolamine phosphate <=> S-Adenosyl-L-homocysteine + N-Methylethanolamine phosphate [EC 2.1.1.103]. Catalysed by phosphoethanolamine N-methyltransferase (NMT, K05929). Genes: Arabidopsis PMEAMT, AT1G73600, XPL1.
  N-Methylethanolamine phosphate => Phosphodimethylethanolamine. Reaction R06868: S-Adenosyl-L-methionine + N-Methylethanolamine phosphate <=> S-Adenosyl-L-homocysteine + Phosphodimethylethanolamine [EC 2.1.1.103]. Catalysed by phosphoethanolamine N-methyltransferase (NMT, K05929). Genes: Arabidopsis PMEAMT, AT1G73600, XPL1.
  Phosphodimethylethanolamine => Choline phosphate. Reaction R06869: S-Adenosyl-L-methionine + Phosphodimethylethanolamine <=> S-Adenosyl-L-homocysteine + Choline phosphate [EC 2.1.1.103]. Catalysed by phosphoethanolamine N-methyltransferase (NMT, K05929). Genes: Arabidopsis PMEAMT, AT1G73600, XPL1.
  Ethanolamine phosphate => Ethanolamine. Reaction R06870: Ethanolamine phosphate + H2O <=> Ethanolamine + Orthophosphate [EC 3.1.3.75]. Catalysed by phosphoethanolamine/phosphocholine phosphatase (PHOSPHO1, K06124). Genes: human PHOSPHO1.
  Ethanolamine <=> Acetaldehyde. Reaction R00749: Ethanolamine <=> Acetaldehyde + Ammonia [EC 4.3.1.7]. Catalysed by ethanolamine ammonia-lyase large subunit (eutB, K03735); ethanolamine ammonia-lyase small subunit (eutC, K03736); ethanolamine utilization protein EutA (eutA, K04019). Genes: E. coli eutB, eutC, eutA.
  Phosphatidylethanolamine => 1-Acyl-sn-glycero-3-phosphoethanolamine. Reaction R02053: Phosphatidylethanolamine + H2O <=> 1-Acyl-sn-glycero-3-phosphoethanolamine + Fatty acid [EC 3.1.1.4]. Catalysed by secretory phospholipase A2 (PLA2G, SPLA2, K01047); phospholipase A1/A2 (pldA, K01058); phospholipase B1, membrane-associated (PLB1, PLB, K14621); TAG lipase / steryl ester hydrolase / phospholipase A2 / LPA acyltransferase (TGL4, K14674); cytosolic phospholipase A2 (PLA2G4, CPLA2, K16342); calcium-independent phospholipase A2 (PLA2G6, IPLA2, K16343); HRAS-like suppressor 3 (PLA2G16, K16817). Genes: human PLA2G10BP, PLA2G2D, PLA2G2E, PLA2G2C, PLA2G3, PLA2G1B, PLA2G2A, PLA2G5, PLA2G2F, PLA2G12A, PLA2G10, PLA2G12B, PLB1, PLA2G4B, PLA2G4E, PLA2G4F, PLA2G4D, PLA2G4A, PLA2G4C, JMJD7-PLA2G4B, PLA2G6, PLAAT3, PLAAT2; budding yeast TGL4, TGL5; Arabidopsis PLA2-ALPHA, SDP1-LIKE, SDP1; E. coli pldA.
  1-Acyl-sn-glycero-3-phosphoethanolamine => sn-Glycero-3-phosphoethanolamine. Reaction R03416: 1-Acyl-sn-glycero-3-phosphoethanolamine + H2O <=> Fatty acid + sn-Glycero-3-phosphoethanolamine [EC 3.1.1.5]. Catalysed by lysophospholipase I (LYPLA1, K06128); phospholipase B1, membrane-associated (PLB1, PLB, K14621); lysophospholipid hydrolase (NTE, NRE, K14676). Genes: human LYPLA1, PLB1, PNPLA6, PNPLA7; budding yeast NTE1.
  sn-Glycero-3-phosphoethanolamine => Ethanolamine + sn-Glycerol 3-phosphate. Reaction R01470: sn-Glycero-3-phosphoethanolamine + H2O <=> Ethanolamine + sn-Glycerol 3-phosphate [EC 3.1.4.2, 3.1.4.46]. Catalysed by glycerophosphoryl diester phosphodiesterase (glpQ, ugpQ, K01126); glycerophosphocholine phosphodiesterase GPCPD1 (GPCPD1, K18695); glycerophosphodiester phosphodiesterase (GDE1, K18696); glycerophosphocholine phosphodiesterase (GDPD5, K28873). Genes: human GPCPD1, GDPD5; budding yeast GDE1; Arabidopsis GDPD5, GDPD6, SRG3, GDPD2, GDPD3; E. coli glpQ, ugpQ.
  1-Acyl-sn-glycero-3-phosphoethanolamine => Phosphatidylethanolamine. Reaction R04480: Phosphatidylethanolamine + CoA <=> 1-Acyl-sn-glycero-3-phosphoethanolamine + Acyl-CoA [EC 2.3.1.23]. Catalysed by lysophospholipid acyltransferase (LPCAT4, AGPAT7, K13512); lysophospholipid acyltransferase 5 (LPCAT3, MBOAT5, K13515); lysophospholipid acyltransferase 1/2 (MBOAT1_2, K13517); lysophospholipid acyltransferase (LPT1, ALE1, K13519). Genes: human LPCAT4, LPCAT3, MBOAT2, MBOAT1; budding yeast ALE1; Arabidopsis LPLAT1, LPLAT2.
  Phosphatidylethanolamine => 2-Acyl-sn-glycero-3-phosphoethanolamine. Reaction R02054: Phosphatidylethanolamine + H2O <=> 2-Acyl-sn-glycero-3-phosphoethanolamine + Fatty acid [EC 3.1.1.32]. Catalysed by phospholipase A1/A2 (pldA, K01058); cGAMP-activated phospholipase (capV, K06900); HRAS-like suppressor 3 (PLA2G16, K16817); phospholipase A1 (DAD1, K16818); phospholipase A1 (LCAT3, K22389). Genes: human PLAAT3, PLAAT2; Arabidopsis DAD1, LCAT3, AT4G19860; E. coli pldA.
  2-Acyl-sn-glycero-3-phosphoethanolamine => sn-Glycero-3-phosphoethanolamine. Reaction R03417: 2-Acyl-sn-glycero-3-phosphoethanolamine + H2O <=> Fatty acid + sn-Glycero-3-phosphoethanolamine [EC 3.1.1.5]. Catalysed by lysophospholipase II (LYPLA2, K06130); phospholipase B1, membrane-associated (PLB1, PLB, K14621); lysophospholipid hydrolase (NTE, NRE, K14676). Genes: human LYPLA2, PLB1, PNPLA6, PNPLA7; budding yeast NTE1; Arabidopsis AT3G15650, AT5G20060.
  2-Acyl-sn-glycero-3-phosphoethanolamine => Phosphatidylethanolamine. Reaction R04864: Acyl-[acyl-carrier protein] + 2-Acyl-sn-glycero-3-phosphoethanolamine <=> Acyl-carrier protein + Phosphatidylethanolamine [EC 2.3.1.40]. Catalysed by acyl-[acyl-carrier-protein]-phospholipid O-acyltransferase / long-chain-fatty-acid--[acyl-carrier-protein] ligase (aas, K05939). Genes: E. coli aas.
  Phosphatidylethanolamine => Phosphatidylserine. Reaction R07376: Phosphatidylethanolamine + L-Serine <=> Phosphatidylserine + Ethanolamine [EC 2.7.8.29]. Catalysed by phosphatidylserine synthase 2 (PTDSS2, K08730). Genes: human PTDSS2; Arabidopsis PSS1.
  CDP-ethanolamine => L-Serine-phosphoethanolamine. Reaction R02563: CDP-ethanolamine + L-Serine <=> CMP + L-Serine-phosphoethanolamine [EC 2.7.8.4]. Enzyme: serine-phosphoethanolamine synthase.
  L-Serine-phosphoethanolamine => Ethanolamine phosphate. Reaction R02817: L-Serine-phosphoethanolamine + H2O <=> L-Serine + Ethanolamine phosphate [EC 3.1.4.13]. Enzyme: serine-ethanolaminephosphate phosphodiesterase.
  CDP-diacylglycerol => Phosphatidate. Reaction R01797: CDP-diacylglycerol + H2O <=> CMP + Phosphatidate [EC 3.6.1.26]. Catalysed by CDP-diacylglycerol pyrophosphatase (cdh, K01521). Genes: E. coli cdh.
  CDP-diacylglycerol => Phosphatidylglycerophosphate. Reaction R01801: CDP-diacylglycerol + sn-Glycerol 3-phosphate <=> CMP + Phosphatidylglycerophosphate [EC 2.7.8.5]. Catalysed by CDP-diacylglycerol---glycerol-3-phosphate 3-phosphatidyltransferase (PGS1, pgsA, K00995). Genes: human PGS1; budding yeast PGS1; Arabidopsis PGP1, PGPS2; E. coli pgsA.
  Phosphatidylglycerophosphate => Phosphatidylglycerol. Reaction R02029: Phosphatidylglycerophosphate + H2O <=> Phosphatidylglycerol + Orthophosphate [EC 3.1.3.27]. Catalysed by phosphatidylglycerophosphatase (GEP4, pgpP, K01094); phosphatidylglycerophosphatase A (pgpA, K01095); phosphatidylglycerophosphatase B (pgpB, K01096); phosphatidylglycerophosphatase C (pgpC, K18697). Genes: budding yeast GEP4; Arabidopsis AT3G58830; E. coli pgpA, pgpB, pgpC.
  Phosphatidylglycerol => 1,2-Diacyl-sn-glycerol + 1,2-Diacyl-sn-glycerol. Reaction R02027: Phosphatidylglycerol + H2O <=> 1,2-Diacyl-sn-glycerol + sn-Glycerol 3-phosphate [EC 3.1.4.3, 3.1.4.-]. Catalysed by phospholipase C (plc, K01114); phospholipase C / alpha-toxin (plc, cpa, K16619); phosphatidylglycerol phospholipase C (PGC1, K18694). Genes: budding yeast PGC1; Arabidopsis NPC1, NPC2, NPC4, NPC5, NPC6.
  CDP-diacylglycerol + Phosphatidylglycerol => Cardiolipin. Reaction R02030: Phosphatidylglycerol + CDP-diacylglycerol <=> Cardiolipin + CMP [EC 2.7.8.41]. Catalysed by cardiolipin synthase (CMP-forming) (CRLS, K08744). Genes: human CRLS1; budding yeast CRD1; Arabidopsis CLS.
  Cardiolipin => Monolysocardiolipin. Reaction R09038: Cardiolipin + H2O <=> Monolysocardiolipin + Fatty acid [EC 3.1.1.-]. Catalysed by cardiolipin-specific phospholipase (CLD1, K13535). Genes: budding yeast CLD1.
  Monolysocardiolipin => Cardiolipin. Reaction R09037: Acyl-CoA + Monolysocardiolipin <=> CoA + Cardiolipin [EC 2.3.1.-]. Catalysed by monolysocardiolipin acyltransferase (TAZ, K13511); lysocardiolipin and lysophospholipid acyltransferase (LCLAT1, AGPAT8, K13513). Genes: human TAFAZZIN, LCLAT1; budding yeast TAZ1; Arabidopsis At1g78690p, AT3G05510, LPAT4, LPAT5.
  Phosphatidylglycerol => Cardiolipin. Reaction R07390: 2 Phosphatidylglycerol <=> Cardiolipin + Glycerol [EC 2.7.8.-]. Catalysed by cardiolipin synthase A/B (clsA_B, K06131). Genes: E. coli clsB, clsA.
  Phosphatidylglycerol => Cardiolipin. Reaction R11062: Phosphatidylglycerol + Phosphatidylethanolamine <=> Cardiolipin + Ethanolamine [EC 2.7.8.-]. Catalysed by cardiolipin synthase C (clsC, K06132). Genes: E. coli clsC.
  CDP-diacylglycerol => 1-Phosphatidyl-D-myo-inositol. Reaction R01802: CDP-diacylglycerol + myo-Inositol <=> CMP + 1-Phosphatidyl-D-myo-inositol [EC 2.7.8.11]. Catalysed by CDP-diacylglycerol--inositol 3-phosphatidyltransferase (CDIPT, K00999). Genes: human CDIPT; budding yeast PIS1; Arabidopsis PIS1, PIS2.
  1-Phosphatidyl-D-myo-inositol => 1-Acylglycerophosphoinositol. Reaction R03360: 1-Phosphatidyl-D-myo-inositol + H2O <=> 1-Acylglycerophosphoinositol + Carboxylate [EC 3.1.1.52]. Enzyme: phosphatidylinositol deacylase.
  1-Acylglycerophosphoinositol => 1-Phosphatidyl-D-myo-inositol. Reaction R09034: Acyl-CoA + 1-Acylglycerophosphoinositol <=> CoA + 1-Phosphatidyl-D-myo-inositol [EC 2.3.1.-]. Catalysed by lysocardiolipin and lysophospholipid acyltransferase (LCLAT1, AGPAT8, K13513); lysophospholipid acyltransferase 7 (MBOAT7, K13516); lysophospholipid acyltransferase (LPT1, ALE1, K13519); lysophosphatidic acid acyltransferase / lysophosphatidylinositol acyltransferase (AGPAT3_4, K13523). Genes: human LCLAT1, MBOAT7, AGPAT3, AGPAT4; budding yeast ALE1; Arabidopsis LPAT4, LPAT5, LPLAT1, LPLAT2, LPAT3, LPAT2.
  CDP-diacylglycerol => Phosphatidylcholine. Reaction R05794: CDP-diacylglycerol + Choline <=> CMP + Phosphatidylcholine [EC 2.7.8.24]. Catalysed by phosphatidylcholine synthase (pcs, K01004).
  Triethanolamine => Acetaldehyde + Diethanolamine. Reaction R05382: Triethanolamine <=> Diethanolamine + Acetaldehyde [EC 4.3.3.-].
  Diethanolamine => Ethanolamine + Acetaldehyde. Reaction R05381: Ethanolamine + Acetaldehyde <=> Diethanolamine [EC 4.3.3.-].
  1-Acyl-sn-glycero-3-phosphoserine => Phosphatidylserine. Reaction R09035: Acyl-CoA + 1-Acyl-sn-glycero-3-phosphoserine <=> CoA + Phosphatidylserine [EC 2.3.1.-]. Catalysed by lysophospholipid acyltransferase (LPCAT4, AGPAT7, K13512); lysophospholipid acyltransferase 5 (LPCAT3, MBOAT5, K13515); lysophospholipid acyltransferase 1/2 (MBOAT1_2, K13517); lysophospholipid acyltransferase (LPT1, ALE1, K13519). Genes: human LPCAT4, LPCAT3, MBOAT2, MBOAT1; budding yeast ALE1; Arabidopsis LPLAT1, LPLAT2.
  1-Acyl-sn-glycero-3-phosphoglycerol => Phosphatidylglycerol. Reaction R09036: Acyl-CoA + 1-Acyl-sn-glycero-3-phosphoglycerol <=> CoA + Phosphatidylglycerol [EC 2.3.1.-]. Catalysed by lysophosphatidylcholine acyltransferase / lyso-PAF acetyltransferase (LPCAT1_2, K13510); lysophospholipid acyltransferase (LPCAT4, AGPAT7, K13512); lysocardiolipin and lysophospholipid acyltransferase (LCLAT1, AGPAT8, K13513); lysophosphatidylglycerol acyltransferase 1 (LPGAT1, K13514); lysophospholipid acyltransferase (LPT1, ALE1, K13519). Genes: human LPCAT2, LPCAT1, LPCAT4, LCLAT1, LPGAT1; budding yeast ALE1; Arabidopsis AT1G80950, AT2G45670, LPAT4, LPAT5, LPLAT1, LPLAT2.
  L-Serine => Ethanolamine. Reaction R12757: L-Serine <=> Ethanolamine + CO2 [EC 4.1.1.-]. Catalysed by serine decarboxylase (SDC, K25193). Genes: Arabidopsis EMB1075.

Other orthologs on the map
  lysophospholipase (pldB, K01048) [EC 3.1.1.5]: E. coli pldB
  lysophospholipase (PLB, K13333) [EC 3.1.1.5]: budding yeast PLB2, PLB1, PLB3
  phosphoethanolamine/phosphocholine phosphatase (pchP, K21830) [EC 3.1.3.75]

Other compounds on the map
  Aminoacyl-phosphatidylglycerol (C05976)

The pathway described above: Glycerophospholipid metabolism
KEGG reference pathway map00564
Class: Metabolism > Lipid metabolism

Modules
  Phosphatidylcholine (PC) biosynthesis, choline => PC (M00090)
  Phosphatidylcholine (PC) biosynthesis, PE => PC (M00091)
  Phosphatidylethanolamine (PE) biosynthesis, ethanolamine => PE (M00092)
  Phosphatidylethanolamine (PE) biosynthesis, PA => PS => PE (M00093)

Diseases
  Chronic recurrent multifocal osteomyelitis (H01117)
  Acute recurrent myoglobinuria (H01290)

Related pathways
  Glycolysis / Gluconeogenesis (map00010)
  Glycine, serine and threonine metabolism (map00260)
  Glycerolipid metabolism (map00561)
  Inositol phosphate metabolism (map00562)
  Glycosylphosphatidylinositol (GPI)-anchor biosynthesis (map00563)
  Ether lipid metabolism (map00565)
  Pyruvate metabolism (map00620)

Cross-references
  GO: 0006650

References
  Racenis PV et al. The acyl dihydroxyacetone phosphate pathway enzymes for glycerolipid biosynthesis are present in the yeast Saccharomyces cerevisiae. J Bacteriol 174:5702-10 (1992) PMID:1512203
  Taniyama Y et al. Cloning and expression of a novel lysophospholipase which structurally resembles lecithin cholesterol acyltransferase. Biochem Biophys Res Commun 257:50-6 (1999) doi:10.1006/bbrc.1999.0411
  Athenstaedt K and Daum G. Phosphatidic acid, a key intermediate in lipid metabolism. Eur J Biochem 266:1-16 (1999) doi:10.1046/j.1432-1327.1999.00822.x
  Shields DJ et al. Membrane topography of human phosphatidylethanolamine N-methyltransferase. J Biol Chem 278:2956-62 (2003) doi:10.1074/jbc.M210904200
  Martinez-Morales F et al. Pathways for phosphatidylcholine biosynthesis in bacteria. Microbiology 149:3461-71 (2003) doi:10.1099/mic.0.26522-0
  Burgermeister M et al. Contribution of different pathways to the supply of phosphatidylethanolamine and phosphatidylcholine to mitochondrial membranes of the yeast Saccharomyces cerevisiae. Biochim Biophys Acta 1686:161-8 (2004) doi:10.1016/j.bbalip.2004.09.007
  Hsu L et al. Isolation and characterization of Escherichia coli K-12 mutants lacking both 2-acyl-glycerophosphoethanolamine acyltransferase and acyl-acyl carrier protein synthetase activity. J Biol Chem 266:13783-8 (1991) PMID:1649829
  Stone SJ and Vance JE. Phosphatidylserine synthase-1 and -2 are localized to mitochondria-associated membranes. J Biol Chem 275:34534-40 (2000) doi:10.1074/jbc.M002865200
  PubMed ids linked to this entry: 10092508, 10542045, 10938271, 12431977, 14663079, 1512203, 15522832, 1649829
